Skp1a: innate immunity interactions
Curated in InnateDB. Organism: Mus musculus.

- Complex of 3 interactors (physical association). anti tag coimmunoprecipitation, kidney cell line, PMID 10097128
- Eed interacts with Skp1a (physical association). coimmunoprecipitation, stem cell, embryo, PMID 24457600; affinity chromatography technology, PMID 24457600
- Fbxw2 interacts with Skp1a (physical association). anti tag coimmunoprecipitation, kidney cell line, PMID 10585767; affinity chromatography technology, PMID 11735228; affinity chromatography technology, PMID 10585767
- Ppp1ca interacts with Skp1a (physical association). coimmunoprecipitation, epithelial cell of lung, lung epithelium, PMID 17274640; anti bait coimmunoprecipitation, fetal lung epithelial cells (FLECs), PMID 17274640; antibody array, fetal lung epithelial cells (FLECs), PMID 17274640; affinity chromatography technology, PMID 17274640
- Skp1a interacts with CUL1 (physical association). affinity chromatography technology, fibroblast, embryonic fibroblast cell line, PMID 11337588; affinity chromatography technology, PMID 12417738
- Skp1a interacts with Cul1 (physical association). anti tag coimmunoprecipitation, fibroblast, embryonic fibroblast cell line, PMID 16880526; coimmunoprecipitation, kidney, PMID 9663463; affinity chromatography technology, PMID 17242400; affinity chromatography technology, PMID 17290223; affinity chromatography technology, PMID 12417738; affinity chromatography technology, PMID 16880526
- Skp1a interacts with Cul7 (physical association). anti tag coimmunoprecipitation, fibroblast, embryonic fibroblast cell line, PMID 16880526; affinity chromatography technology, PMID 16880526
- Skp1a interacts with Fbxo2 (physical association). coimmunoprecipitation, cochlear duct, PMID 17494702; affinity chromatography technology, PMID 17494702; affinity chromatography technology, PMID 17215248
- Skp1a interacts with Myog (physical association). coimmunoprecipitation, skeletal muscle myoblast, myoblast, PMID 17242400; affinity chromatography technology, PMID 17242400
- Skp1a physically interacts with Btrc (physical interaction). anti tag coimmunoprecipitation, kidney cell line, PMID 10514433; anti tag coimmunoprecipitation, kidney cell line, PMID 10097128; pull down, PMID 10097128; two hybrid, PMID 10097128; two hybrid, PMID 18929646